# PTH
Organism: Homo sapiens
Identifier: P01270
Protein name: Parathyroid hormone

Regulation collected from pathway and interaction resources:
APEX1 (DNA repair nuclease/redox regulator APEX1) inhibits PTH [SPIKE, Wang; PMID 14633989]
Signalling regulators without a cited paper, each inhibits PTH: ADCY1, ATF4, CALCA, FGF23, NFIL3, NHERF1, NPY, PLA2G6 [Wang]
Signalling regulators without a cited paper, each activates PTH: ALPP, ATP2C1, TGFB2 [Wang]
VDR (Vitamin D3 receptor) represses transcription of PTH [ExTRI, KEGG, NTNU.Curated, TRRUST, DoRothEA confidence A; PMID 17095575, 20558332, 7489414, 8920918, 9717845]
SP1 (Transcription factor Sp1) induces transcription of PTH [ExTRI, KEGG, RegNetwork, TRED, DoRothEA confidence A; PMID 12810570, 15001549, 15890770]
APEX1 (DNA repair nuclease/redox regulator APEX1) represses transcription of PTH [ExTRI, TRRUST; PMID 14633989, 18715144]
GCM2 (Chorion-specific transcription factor GCMb) induces transcription of PTH [ExTRI, KEGG, KEGG-MEDICUS, SIGNOR, TRRUST, DoRothEA confidence A; PMID 20558332, 21713993]
GATA1 (Erythroid transcription factor) induces transcription of PTH [ExTRI, NTNU.Curated; PMID 12370121]
GATA3 (Trans-acting T-cell-specific transcription factor GATA-3) induces transcription of PTH [ExTRI, KEGG; PMID 20484821]
MAFB (Transcription factor MafB) induces transcription of PTH [ExTRI, KEGG; PMID 21713993]
NR1H2 (Oxysterols receptor LXR-beta) induces transcription of PTH [ExTRI, NTNU.Curated; PMID 16469771]
NR3C1 (Glucocorticoid receptor) induces transcription of PTH [ExTRI, NTNU.Curated; PMID 12370121]
RUNX2 (Runt-related transcription factor 2) induces transcription of PTH [TRRUST, DoRothEA confidence D; PMID 11814673]
RXRB (Retinoic acid receptor RXR-beta) induces transcription of PTH [ExTRI, NTNU.Curated; PMID 9717845]
Small molecules without a cited paper, each acts on PTH: 3657 [CancerDrugsDB]
Binding partners, no direction known: BAG6 [HPRD, SPIKE; PMID 16169070, 16713569]; EGR1 [KEGG]; FEZ1 [HPRD, SPIKE; PMID 16169070]; GCM1 [KEGG]; PTH [HINT, HPRD; PMID 10837469, 38109936]; ZNF225 [KEGG]

Intercellular roles and location: extracellular, intracellular, ligand, secreted